Disruption, Progenitor cells of second heart field leads to Neural crest cell migration, reduced
Key event relationship 2562, AOP-Wiki
Upstream event: Disruption, Progenitor cells of second heart field
Downstream event: Neural crest cell migration, reduced

Part of:
- Inhibition of RALDH2 causes reduced all-trans retinoic acid levels, leading to transposition of the great arteries (AOP 436)

Description:
Interactions between the second heart field (SHF), pharyngeal endoderm and neural crest are needed for heart development and are interdependent. For this reason, the biological plausibility of this connection is moderate as in this KER the effects of impaired SHF patterning on cardiac neural crest cells (cNCC) functioning is addressed (Diman et al., 2011).

Biological plausibility:
Migration of cNCCs from the neural tube through the pharyngeal arches to the cardiac progenitors is required for normal cardiovascular development. Additionally, the cNCCs need to be functional upon arrival. To stimulate this process, signaling molecules are necessary to attract and stimulate the cNCC for contributing to cardiovascular development. Keyte et al. reviewed the evolutionary relevance of cNCCs related to cardiovascular development and conclude that to all vertebrates a common SHF is evolved and the function of cNCCs could have very early roots in vertebrate evolution (A. L. Keyte et al., 2014).
The importance of the SHF in relation to cardiovascular development is shown by ablation studies of SHF specific genes Isl1 and Mef2c which resulted in failed a proper development of heart tube elongation, looping, the right ventricle, the atria, and the OFT (C. L. Cai et al., 2003; Neeb et al., 2013).
It is unclear how different SHF subpopulations are involved in respect to cNCC migration and functioning, ablation of specific genes in the SHF/splanchnic mesoderm show defects in cNCC migration and/or functioning. For example, Tbx1 acts mainly in the anterior SHF during normal cardiovascular development and is involved in pharyngeal arch development, which involve formation of the outflow tract (OFT), right ventricle and the aortic arch (Nakajima, 2019). Tbx1 expression is highly conserved in pharyngeal arches of vertebrates (A. L. Keyte et al., 2014). Semaphorin 3C (Sem3C) is also expressed in a subdomain of the SHF, indicates for pulmonary trunk myocardium, and is necessary for NC migration to the hearts’ arterial pole (Vincent & Buckingham, 2010). The cNCC expresses Sem3C receptors PlexinD1 and PlexinA2, which are required for correct OFT development (Vincent & Buckingham, 2010). The protein FGF8 is expressed at high levels in the pharyngeal ectoderm and endoderm adjacent to the cNCC migratory pathway, and at lower levels in the splanchnic mesoderm (SHF) and is a chemoattractant for cNCCs (Hutson et al. 2006; Sato et al. 2011).

Empirical evidence:
The evidence for the relationship between SHF and cNCC is mainly studied by KO/ablation/hypomorphic/mutant studies, mainly in chick and mice and therefore the empirical evidence is low. Human with DiGeorge Syndrome show a plethora of phenotypes including cardiovascular malformations. Mouse models for DiGeorge syndrome indicate a crucial role for Tbx1 (Jerome & Papaioannou, 2001; Lindsay et al., 2001; Merscher et al., 2001; Ryckebusch et al., 2010; Vermot et al., 2003; Yutzey, 2010).
Tbx1 is expressed in the pharyngeal ectoderm, endoderm and the SHF in mice, but not in cNCCs (A. L. Keyte et al., 2014; Vitelli et al., 2002). Tbx1 loss specific to the pharyngeal mesoderm (SHF) can negatively impact cNCCs (Diman et al., 2011; Xu et al., 2004). This can result in migration of fewer cNCCs and defects in aorticopulmonary septation. When Tbx1 is mutated in mice, all-trans retinoic acid (ATRA) levels are upregulated (A. L. Keyte et al., 2014). ATRA is not only important in SHF patterning but also in cNCC morphogenesis and therefore a reduction in Tbx1 may affect the signaling between SHF and cNCCs, although other apparent interlineage signaling factors are observed as well (Neeb et al., 2013).
Fgf8 expression is also reduced when Tbx1 is mutated in mice (Vitelli et al., 2002). FGF8 hypomorphic and conditional mouse mutants, result in abnormal cNCC apoptosis and therefore possibly a reduced signaling to the cNCCs (Abu-Issa et al., 2002; A. L. Keyte et al., 2014). Overexpression of FGF8 results in a faster migration of a greater cNCCs number. So FGF8 affects cNCCs survival, timing and targeting (A. L. Keyte et al., 2014). Hypomorphs in Fgf8 show the cardiovascular developmental defects in the patterning of the aortic arch (AA), outflow tract (OFT) patterning, double outlet right ventricle (DORV), and persistent truncus arteriosus (PTA) in mice (Jain et al., 2010). Specific SHF Fgf8 mutants result in PTA, OFT, and DORV abnormalities and Nkx2.5-Cre specific Fgf8 deletion (in the broader cardiac expression domain) also included truncated heart tubes (Jain et al., 2010).
The evidence of Fgf8 expression being involved in cNCC stimulation and consequently cardiovascular development, seems to be of indirect nature. The direct effectors of Fgf8, the receptors Fgfr1 and Fgfr2 or the adaptor protein FRS2α, showed slightly different defects as compared to Fgf8 mutations and only ablations of these receptors in the SHF but not the endothelium or cNCCs, resulted in reduced SHF proliferation (Jain et al., 2010; Rochais et al., 2009). Therefore, likely an indirect signal to the NCCs is involved, such as through Bmp4, Sema3c, or Wnt signaling (Jain et al., 2010; Rochais et al., 2009).
In SHF specific Fgf8 mutants the BMP/TGFβ is affected that consequently perturbs cNCCs migration and development through Smad signaling (A. Keyte & Hutson, 2012; Nie et al., 2008; Park et al., 2008; Vincent & Buckingham, 2010). Nkx2-5-Cre specific Bmp4 deletion may also indicate the signaling factor from the SHF to cNCCs, as this resulted in perturbed OFT formation, interrupted AA, abnormal AA remodeling, and hypoplastic conotruncal cushions (Neeb et al., 2013). When deleting the Bmp receptors Alk2 and Alk3, this resulted in strikingly similar phenotypes as compared to FGF mutants (Jain et al., 2010). This phenomenon was also observed when Smad4 was conditionally deleted (Jain et al., 2010).
Fgf8 also affects Sema3C in cNCC. Sema3C is important in targeting migration of cNCCs which contain the Sema3C receptors PlexinA2, PlexinD1, and Neuropilin1 (Nrp1). Both PlexinA2 and Nrp1 knock-out mice show interrupted aortic arch (IAA) and persistent truncus arteriosus (PTA) associated with decreased cNCCs (Chin et al., 2012). Sema3C knock-out mice also show IAA and PTA (A. L. Keyte et al., 2014). Sema3c is stimulated through various factors. In hypomorph Tbx1 mice, Sema3c expression was inhibited in response to reduced Fgf8 expression. When blocking Fgf8 in chicken, this resulted in an ectopic expression of Sema3c and defects in cNCC migration (Kodo et al., 2017). Tbx1 thus regulates Sema3C, which is specifically required by cNCCs (A. L. Keyte et al., 2014). Foxc1/c2 also activates the transcription of Sema3c in the OFT. Gata6 mutation disturbs target genes expression levels including SEMA3C and PlexinA2 (Kodo et al., 2021).
An indirect effect of Fgf8 through Wnt could be possible as well (Jain et al., 2010; Rochais et al., 2009). Wnt5a is expressed in the SHF and Wnt5a mutants show DORV and abnormal invasion of NCCs (Rochais et al., 2009). However, these embryos didn’t show alterations in Fgf8, Fgf10 and Tbx1 gene expression levels. This suggests a signaling route from the SHF to cNCCs through noncanonical Wnt signaling. This was supported by the Fz2 receptor, which was transiently expressed in cardiac neural crest cells (Rochais et al., 2009).
Notch mediates Fgf8 signaling in the SHF (Jain et al., 2010). Notch interference correlates with a decreased Fgf8 and BMP signaling (High et al., 2009; Park et al., 2008). This is therefore indicative of an indirect effect (Vincent & Buckingham, 2010). In vivo effects of Notch interference in both the SHF or the NCCs resulted in abnormal arterial pole and arch artery phenotypes (High et al., 2007, 2008, 2009; High & Epstein, 2008; Vincent & Buckingham, 2010). The abnormal phenotypes of the OFT including PTA, DORV and AA patterning next to faulty cNCC migration were also observed in SHF deletion of Notch or Jagged1 (High et al., 2009; Jain et al., 2010; A. L. Keyte et al., 2014).

Uncertainties and inconsistencies:
The migration and development of cNCCs not solely depends on SHF signaling. The pharyngeal endoderm also plays an important role in the maintenance and deployment of cNCCs through signaling of sonic hedgehog (Shh) (Goddeeris et al., 2007; Vincent & Buckingham, 2010). In the absence of Shh, the development of proper pharyngeal arches and OFT is affected (Vincent & Buckingham, 2010). Additionally, a possible feedback loop exists between SHF signaling to cNCCs, since ablation of cNCCs results in SHF overproliferation because of excessive Fgf8 signaling (Rochais et al., 2009). Furthermore, NCC deletion of Smad4 leads to abnormal SHF patterning and a shorter OFT. Lastly, Tbx3 loss in NCCs and pharyngeal endoderm also resulted in SHF overproliferation and a shorter OFT (Rochais et al., 2009).

References:
Abu-Issa, R., Smyth, G., Smoak, I., Yamamura, K. I., & Meyers, E. N. (2002). Fgf8 is required for pharyngeal arch and cardiovascular development in the mouse. Development, 129(19), 4613–4625. https://doi.org/10.1242/dev.129.19.4613
Cai, C. L., Liang, X., Shi, Y., Chu, P. H., Pfaff, S. L., Chen, J., & Evans, S. (2003). Isl1 identifies a cardiac progenitor population that proliferates prior to differentiation and contributes a majority of cells to the heart. Developmental Cell, 5(6), 877–889. https://doi.org/10.1016/S1534-5807(03)00363-0
Chin, A. J., Saint-Jeannet, J. P., & Lo, C. W. (2012). How insights from cardiovascular developmental biology have impacted the care of infants and children with congenital heart disease. Mechanisms of Development, 129(5–8), 75–97. https://doi.org/10.1016/J.MOD.2012.05.005
Diman, N. Y. S. G., Remacle, S., Bertrand, N., Picard, J. J., Zaffran, S., & Rezsohazy, R. (2011). A retinoic acid responsive Hoxa3 transgene expressed in embryonic pharyngeal endoderm, cardiac neural crest and a subdomain of the second heart field. PloS One, 6(11). https://doi.org/10.1371/JOURNAL.PONE.0027624
Goddeeris, M. M., Schwartz, R., Klingensmith, J., & Meyers, E. N. (2007). Independent requirements for Hedgehog signaling by both the anterior heart field and neural crest cells for outflow tract development. Development (Cambridge, England), 134(8), 1593–1604. https://doi.org/10.1242/DEV.02824
High, F. A., & Epstein, J. A. (2008). The multifaceted role of Notch in cardiac development and disease. Nature Reviews. Genetics, 9(1), 49–61. https://doi.org/10.1038/NRG2279
High, F. A., Jain, R., Stoller, J. Z., Antonucci, N. B., Min, M. L., Loomes, K. M., Kaestner, K. H., Pear, W. S., & Epstein, J. A. (2009). Murine Jagged1/Notch signaling in the second heart field orchestrates Fgf8 expression and tissue-tissue interactions during outflow tract development. Journal of Clinical Investigation, 119(7), 1986–1996. https://doi.org/10.1172/JCI38922
High, F. A., Min, M. L., Pear, W. S., Loomes, K. M., Kaestner, K. H., & Epstein, J. A. (2008). Endothelial expression of the Notch ligand Jagged1 is required for vascular smooth muscle development. Proceedings of the National Academy of Sciences of the United States of America, 105(6), 1955–1959. https://doi.org/10.1073/PNAS.0709663105
High, F. A., Zhang, M., Proweller, A., Tu, L. L., Parmacek, M. S., Pear, W. S., & Epstein, J. A. (2007). An essential role for Notch in neural crest during cardiovascular development and smooth muscle differentiation. The Journal of Clinical Investigation, 117(2), 353–363. https://doi.org/10.1172/JCI30070
Jain, R., Rentschler, S., & Epstein, J. A. (2010). Notch and cardiac outflow tract development. Annals of the New York Academy of Sciences, 1188, 184–190. https://doi.org/10.1111/j.1749-6632.2009.05099.x
Jerome, L. A., & Papaioannou, V. E. (2001). DiGeorge syndrome phenotype in mice mutant for the T-box gene, Tbx1. Nature Genetics, 27(3), 286–291. https://doi.org/10.1038/85845
Keyte, A., & Hutson, M. R. (2012). The neural crest in cardiac congenital anomalies. Differentiation, 84(1), 25–40. https://doi.org/10.1016/j.diff.2012.04.005
Keyte, A. L., Alonzo-Johnsen, M., & Hutson, M. R. (2014). Evolutionary and developmental origins of the cardiac neural crest: Building a divided outflow tract. Birth Defects Research Part C - Embryo Today: Reviews, 102(3), 309–323. https://doi.org/10.1002/BDRC.21076
Kodo, K., Shibata, S., Miyagawa-Tomita, S., Ong, S. G., Takahashi, H., Kume, T., Okano, H., Matsuoka, R., & Yamagishi, H. (2017). Regulation of Sema3c and the Interaction between Cardiac Neural Crest and Second Heart Field during Outflow Tract Development. Scientific Reports, 7(1). https://doi.org/10.1038/S41598-017-06964-9
Kodo, K., Uchida, K., & Yamagishi, H. (2021). Genetic and Cellular Interaction During Cardiovascular Development Implicated in Congenital Heart Diseases. Frontiers in Cardiovascular Medicine, 8. https://doi.org/10.3389/FCVM.2021.653244
Lindsay, E. A., Vitelli, F., Su, H., Morishima, M., Huynh, T., Pramparo, T., Jurecic, V., Ogunrinu, G., Sutherland, H. F., Scambler, P. J., Bradley, A., & Baldini, A. (2001). Tbx1 haploinsufficieny in the DiGeorge syndrome region causes aortic arch defects in mice. Nature, 410(6824), 97–101. https://doi.org/10.1038/35065105
Merscher, S., Funke, B., Epstein, J. A., Heyer, J., Puech, A., Lu, M. M., Xavier, R. J., Demay, M. B., Russell, R. G., Factor, S., Tokooya, K., Jore, B. S., Lopez, M., Pandita, R. K., Lia, M., Carrion, D., Xu, H., Schorle, H., Kobler, J. B., … Kucherlapati, R. (2001). TBX1 is responsible for cardiovascular defects in velo-cardio-facial/DiGeorge syndrome. Cell, 104(4), 619–629. https://doi.org/10.1016/S0092-8674(01)00247-1
Nakajima, Y. (2019). Retinoic acid signaling in heart development. Genesis, 57(7). https://doi.org/10.1002/dvg.23300
Neeb, Z., Lajiness, J. D., Bolanis, E., & Conway, S. J. (2013). Cardiac outflow tract anomalies. Wiley Interdisciplinary Reviews. Developmental Biology, 2(4), 499–530. https://doi.org/10.1002/WDEV.98
Nie, X., Deng, C. xia, Wang, Q., & Jiao, K. (2008). Disruption of Smad4 in neural crest cells leads to mid-gestation death with pharyngeal arch, craniofacial and cardiac defects. Developmental Biology, 316(2), 417–430. https://doi.org/10.1016/J.YDBIO.2008.02.006
Park, E. J., Watanabe, Y., Smyth, G., Miyagawa-Tomita, S., Meyers, E., Klingensmith, J., Camenisch, T., Buckingham, M., & Moon, A. M. (2008). An FGF autocrine loop initiated in second heart field mesoderm regulates morphogenesis at the arterial pole of the heart. Development, 135(21), 3599–3610. https://doi.org/10.1242/DEV.025437
Rochais, F., Mesbah, K., & Kelly, R. G. (2009). Signaling pathways controlling second heart field development. Circulation Research, 104(8), 933–942. https://doi.org/10.1161/CIRCRESAHA.109.194464
Ryckebusch, L., Bertrand, N., Mesbah, K., Bajolle, F., Niederreither, K., Kelly, R. G., & Zaffran, S. (2010). Decreased levels of embryonic retinoic acid synthesis accelerate recovery from arterial growth delay in a mouse model of DiGeorge syndrome. Circulation Research, 106(4), 686–694. https://doi.org/10.1161/CIRCRESAHA.109.205732
Vermot, J., Niederreither, K., Garnier, J. M., Chambon, P., & Dollé, P. (2003). Decreased embryonic retinoic acid synthesis results in a DiGeorge syndrome phenotype in newborn mice. Proceedings of the National Academy of Sciences of the United States of America, 100(4), 1763–1768. https://doi.org/10.1073/pnas.0437920100
Vincent, S. D., & Buckingham, M. E. (2010). How to make a heart. The origin and regulation of cardiac progenitor cells. Current Topics in Developmental Biology, 90(C), 1–41. https://doi.org/10.1016/S0070-2153(10)90001-X
Vitelli, F., Morishima, M., Taddei, I., Lindsay, E. A., & Baldini, A. (2002). Tbx1 mutation causes multiple cardiovascular defects and disrupts neural crest and cranial nerve migratory pathways. Human Molecular Genetics, 11(8), 915–922. https://doi.org/10.1093/HMG/11.8.915
Xu, H., Morishima, M., Wylie, J. N., Schwartz, R. J., Bruneau, B. G., Lindsay, E. A., & Baldini, A. (2004). Tbx1 has a dual role in the morphogenesis of the cardiac outflow tract. Development (Cambridge, England), 131(13), 3217–3227. https://doi.org/10.1242/DEV.01174
Yutzey, K. E. (2010). Digeorge syndrome, Tbx1, and retinoic acid signaling come full circle. Circulation Research, 106(4), 630–632. https://doi.org/10.1161/CIRCRESAHA.109.215319